MNXR136773: steroid,reduced-adrenal-ferredoxin:oxygen oxidoreductase (11-hydroxylating)

Reaction: a reduced ferredoxin [iron-sulfur] cluster (MNXM169) + 17alpha-hydroxyprogesterone (MNXM730450) + O2 (MNXM735438) = an oxidized ferredoxin [iron-sulfur] cluster (MNXM178) + 21-deoxycortisol (MNXM734569) + H2O (WATER)
Not balanced or not checked.
Compounds:
- a reduced ferredoxin [iron-sulfur] cluster (MNXM169; metacycM:Reduced-ferredoxins), Fe2S2*8, charge 1, SMILES [*][*][Fe+2]1([*][*])[S-2][Fe+3]([*][*])([*][*])[S-2]1
- 17alpha-hydroxyprogesterone (MNXM730450; chebi:17252), C21H30O3, charge 0, SMILES CC(=O)[C@@]1(O)CC[C@H]2[C@@H]3CCC4=CC(=O)CC[C@]4(C)[C@H]3CC[C@@]21C
- O2 (MNXM735438; chebi:15379), O2, charge 0, SMILES O=O
- an oxidized ferredoxin [iron-sulfur] cluster (MNXM178; metacycM:Oxidized-ferredoxins), Fe2S2*8, charge 2, SMILES [*][*][Fe+3]1([*][*])[S-2][Fe+3]([*][*])([*][*])[S-2]1
- 21-deoxycortisol (MNXM734569; chebi:28697), C21H30O4, charge 0, SMILES CC(=O)[C@@]1(O)CC[C@H]2[C@@H]3CCC4=CC(=O)CC[C@]4(C)[C@H]3[C@@H](O)C[C@@]21C
- H2O (WATER; mnx:WATER), H2O, charge 0, SMILES [H]O[H]
EC numbers: 1.14.15.4 (steroid 11beta-monooxygenase)

The same reaction in each source database:
- ModelSEED rxn11982 (steroid,reduced-adrenal-ferredoxin:oxygen oxidoreductase (11-hydroxylating); R03329): O2 + 2 H+ + 17alpha-Hydroxyprogesterone + Reducedferredoxin = H2O + 21-Deoxycortisol + Oxidizedferredoxin
